Galactose metabolism in Homo sapiens
Subsystem of Recon3D, a genome-scale metabolic model of Homo sapiens. It holds 14 reactions and 18 genes.

- H2O + Lactose -> D-Galactose + D-Glucose in the extracellular space. B-galactosidase, extracellular (EC 3.2.1.23, 3.2.1.108), encoded by LCT or GLB1. Rhea 10077, 10078; KEGG R06114, R01100; MetaNetX MNXR101000.
- D-Glucose + UDPgalactose -> H+ + Lactose + UDP in the golgi apparatus. UDPgalactose:D-glucose 4-beta-D-galactosyltransferase, Golgi apparatus (EC 2.4.1.22), encoded by (LALBA and B4GALT1) or B4GALT2 or B4GALT2. Rhea 12406, 12404; KEGG R06067, R00503; MetaNetX MNXR105080.
- ATP + D-Galactose -> ADP + Alpha-D-Galactose 1-phosphate + H+ in the cytosol. Galactokinase (EC 2.7.1.6), encoded by GALK1 or GALK2 or GALK2. Rhea 13556, 13554; KEGG R01092; MetaNetX MNXR99985.
- Alpha-D-Galactose 1-phosphate + H+ + UTP <-> Diphosphate + UDPgalactose in the cytosol. Galactose 1 phosphate uridylyltransferase (EC 2.7.7.10, 2.7.7.64), encoded by GALT or GALT or GALT. Rhea 14211, 14210; KEGG R00502; MetaNetX MNXR100014.
- UDPglucose <-> UDPgalactose in the cytosol. UDPglucose 4-epimerase (EC 5.1.3.2), encoded by GALE or GALE. Rhea 22170, 22168; KEGG R00291; MetaNetX MNXR143428.
- Alpha-D-Galactose 1-phosphate + UDPglucose <-> D-Glucose 1-phosphate + UDPgalactose in the cytosol. UDPglucose--hexose-1-phosphate uridylyltransferase (EC 2.7.7.12), encoded by GALT or GALT or GALT. Rhea 13989, 13991; KEGG R00955; MetaNetX MNXR143436.
- D-Glucose 1-phosphate + H+ + UTP <-> Diphosphate + UDPglucose in the cytosol. UTP-glucose-1-phosphate uridylyltransferase (irreversible) (EC 2.7.7.9, 2.7.7.64), encoded by UGP2 or UGP2. Rhea 19889, 19892; KEGG R00289; MetaNetX MNXR143121.
- Lactose + NAD+ <-> 3-Ketolactose + H+ + NADH in the extracellular space. Lactose: (Acceptor) 3-Oxidoreductase, no gene assigned.
- ATP + D-Tagatose -> D-tagatofuranose 6-phosphate(2-) + ADP + H+ in the cytosol. Ketohexokinase, encoded by KHK.
- D-tagatofuranose 6-phosphate(2-) <-> Dihydroxyacetone phosphate + D-Glyceraldehyde in the cytosol. Fructose-Bisphosphate Aldolase, encoded by ALDOC or ALDOB or ALDOA.
- D-Tagatose-1-phosphate <-> Dihydroxyacetone phosphate + D-Glyceraldehyde in the cytosol. D-Tagatose 1-phosphate D-glyceraldehyde-3-phosphate-lyase, encoded by ALDOB. MetaNetX MNXR99463.
- D-Galactose + H+ + NADPH <-> Galactitol + NADP+ in the cytosol. D-Galactose:NADP+ 1-oxidoreductase (EC 1.1.1.21), encoded by AKR1B1 or AKR1A1 or AKR1A1. Rhea 37968, 37970; KEGG R01095; MetaNetX MNXR100003.
- ATP + D-Tagatose -> ADP + H+ + D-Tagatose-1-phosphate in the cytosol. Ketohexokinase (D-tagatose), encoded by KHK or KHK. MetaNetX MNXR100938.
- H2O + Sucrose -> D-Fructose + D-Glucose in the extracellular space. Sucrose hydrolyzing enxyme  extracellular (EC 3.2.1.26, 3.2.1.10, 2.4.1.9, 2.4.1.10, 3.2.1.48, 3.2.1.20, 2.4.1.4), encoded by SI or MGAM. KEGG R06087, R00801; MetaNetX MNXR104638.

Genes: ALDOB, LCT, GLB1, LALBA, B4GALT1, B4GALT2, UGP2, GALE, GALT, ALDOC, ALDOA, GALK1, GALK2, KHK, AKR1B1, AKR1A1, SI, MGAM